MNXR135248: reaction in the MetaNetX namespace

Reaction: diphosphate (MNXM11) + Vitamin K (MNXM4872) = phytyl diphosphate (MNXM741281) + RING (MNXM9092)
Not balanced or not checked.
Compounds:
- diphosphate (MNXM11; chebi:33019), HO7P2, charge -3, SMILES [H]OP(=O)([O-])OP(=O)([O-])[O-]
- Vitamin K (MNXM4872; keggC:C01628), C11H7O2*, charge 0, SMILES [*]C1=C(C)C(=O)C2=C(C=CC=C2)C1=O
- phytyl diphosphate (MNXM741281; chebi:75434), C20H39O7P2, charge -3, SMILES C/C(=C\COP(=O)([O-])OP(=O)([O-])[O-])CCC[C@H](C)CCC[C@H](C)CCCC(C)C
- RING (MNXM9092; seedM:cpd12727)

The same reaction in each source database:
- ModelSEED rxn06430: PPi + Vitamin K = H+ + Phytyl diphosphate + RING
